1,2-dioctanoyl-sn-glycerol + CDP-choline = 1,2-dioctanoyl-sn-glycero-3-phosphocholine + CMP + H(+)
Rhea reaction RHEA:54232

Left side:
- 1,2-dioctanoyl-sn-glycerol: CHEBI:76979; formula C19H36O5, charge 0; SMILES CCCCCCCC(=O)OC[C@H](CO)OC(=O)CCCCCCC
- CDP-choline [CDP-choline(1−)]: CHEBI:58779; formula C14H25N4O11P2, charge -1; SMILES C[N+](C)(C)CCOP(=O)([O-])OP(=O)([O-])OC[C@H]1O[C@@H](n2ccc(N)nc2=O)[C@H](O)[C@@H]1O
Right side:
- 1,2-dioctanoyl-sn-glycero-3-phosphocholine: CHEBI:78228; formula C24H48NO8P, charge 0; SMILES CCCCCCCC(=O)OC[C@H](COP(=O)([O-])OCC[N+](C)(C)C)OC(=O)CCCCCCC
- CMP [cytidine 5'-monophosphate(2−)]: CHEBI:60377; formula C9H12N3O8P, charge -2; SMILES Nc1ccn([C@@H]2O[C@H](COP(=O)([O-])[O-])[C@@H](O)[C@H]2O)c(=O)n1
- H(+) [hydron]: CHEBI:15378; formula H, charge 1; SMILES [H+]
Reaction SMILES (left to right): CCCCCCCC(=O)OC[C@H](CO)OC(=O)CCCCCCC.C[N+](C)(C)CCOP(=O)([O-])OP(=O)([O-])OC[C@H]1O[C@@H](N2C=CC(N)=NC2=O)[C@H](O)[C@@H]1O>>CCCCCCCC(=O)OC[C@H](COP(=O)([O-])OCC[N+](C)(C)C)OC(=O)CCCCCCC.NC1=NC(=O)N([C@@H]2O[C@H](COP(=O)([O-])[O-])[C@@H](O)[C@H]2O)C=C1.[H+]
Status: approved, chemically balanced.
Gene Ontology function: GO:0004142 diacylglycerol cholinephosphotransferase activity
Specific form of: CDP-choline + a 1,2-diacyl-sn-glycerol = a 1,2-diacyl-sn-glycero-3-phosphocholine + CMP + H(+) (RHEA:32939)

Enzymes curated in Swiss-Prot (13 proteins, 8 organisms):
- Homo sapiens (Human): CHPT1, Cholinephosphotransferase 1 (Q8WUD6; physiological direction left-to-right; by similarity); CEPT1, Choline/ethanolaminephosphotransferase 1 (Q9Y6K0; physiological direction left-to-right; experimental; PMID:10191259)
- Xenopus laevis (African clawed frog): chpt1, Cholinephosphotransferase 1 (Q4KLV1; physiological direction left-to-right; experimental; PMID:37179328); cept1, Choline/ethanolaminephosphotransferase 1 (Q7ZYQ3; physiological direction left-to-right; by similarity)
- Bos taurus (Bovine): CHPT1, Cholinephosphotransferase 1 (Q1LZE6; physiological direction left-to-right; by similarity)
- Danio rerio (Zebrafish) (Brachydanio rerio): chpt1, Cholinephosphotransferase 1 (Q7ZW02; physiological direction left-to-right; by similarity)
- Gallus gallus (Chicken): CHPT1, Cholinephosphotransferase 1 (Q5ZHQ5; physiological direction left-to-right; by similarity); CEPT1, Choline/ethanolaminephosphotransferase 1 (Q5ZKD1; physiological direction left-to-right; by similarity)
- Mus musculus (Mouse): Cept1, Choline/ethanolaminephosphotransferase 1 (Q8BGS7; physiological direction left-to-right; by similarity); Chpt1, Cholinephosphotransferase 1 (Q8C025; physiological direction left-to-right; by similarity)
- Rattus norvegicus (Rat): Chpt1, Cholinephosphotransferase 1 (Q66H21; physiological direction left-to-right; by similarity); Cept1, Choline/ethanolaminephosphotransferase 1 (Q6AXM5; physiological direction left-to-right; by similarity)
- Xenopus tropicalis (Western clawed frog) (Silurana tropicalis): cept1, Choline/ethanolaminephosphotransferase 1 (Q28H54; physiological direction left-to-right; by similarity)

Literature: PMID:10191259
